CARTILAGE OLIGOMERIC MATRIX PROTEIN PARTICIPATES IN THE PATHOGENESIS OF LIVER FIBROSIS
CARTILAGE OLIGOMERIC MATRIX PROTEIN PARTICIPATES IN THE PATHOGENESIS OF LIVER FIBROSIS. Fernando Magdaleno, et al. J Hepatol. ;65(5):963-971. PMC5831373, F8

rCOMP increases collagen-I expression in HSCs via CD36 receptor signaling and activation of the MEK1/2-pERK1/2 pathway since pre-incubation with a CD36 neutralizing Ab and with PD98059, a MEK1/2 inhibitor, blocks the increase in collagen-I by rCOMP.
